Toll-activating signal transduction pathways in D
Immune Signaling and Antimicrobial Peptide Expression in Lepidoptera. Ángel M. Casanova-Torres, et al. Insects. 2013 Sep;4(3):320-338. PMC4386667, F1

Toll-activating signal transduction pathways in D. melanogaster and Manduca sexta. (A) The D. melanogaster Toll pathway based on the revised model presented in Ashok 2009 []. MAMP/PRR-dependent or a MAMP-independent danger signal cascades can both activate Toll. (B) Current knowledge of the M. sexta Toll pathway. The M. sexta Toll pathway can be activated by MAMPs, but the specific PRRs and proteolytic cascade(s) responsible for this activation have not been reported. Known components of Spätzle-activation include the proteases HP6 and HP8, which are most closely related to the danger-pathway proteases of D. melanogaster. However, the induction of the Toll pathway by MAMP-independent signals has not been documented yet in M. sexta. Dashed lines indicate potential pathways that have not been experimentally proven in M. sexta. Orange boxes represent key differences between D. melanogaster and M. sexta Toll pathway; a red border highlights proteins or pathways not yet identified in M. sexta. Boxes with same color are for putative orthologous steps. PGRP, peptidoglycan recognition protein; GNBP, gram negative binding protein; SPE, Spätzle processing enzyme; HP, hemolymph proteinase.

Candidate Drosophila melanogaster genes, from OCR of the figure and alias matching: PGRP-SA, GNBP3, PGRP-SD, GNBP1, grass, HP6, SPE
